# FANCA mutation
KEGG variant 2175v1, Homo sapiens
Type: Loss of function
Gene: FANCA  Fanconi anemia group A protein isoform a

Variations
- mutations; OmimVar: 607139

Networks
- Interstrand crosslink repair (nt06508)

Diseases
- Fanconi anemia (H00238)

References
- Wijker M et al. Heterogeneous spectrum of mutations in the Fanconi anaemia group A gene. Eur J Hum Genet 7:52-9 (1999) doi:10.1038/sj.ejhg.5200248
